Caption: Schematic representation of the galactose metabolic pathway in yeast and humans. GALK and GAL1 encode galactokinase in humans and yeast, respectively. GALT/GAL7 and GALE/GAL10 encode the galactose-1-phosphate uridyltransferase and the UDP-galactose 4 epimerase, respectively. PGM indicates the enzyme phosphoglucomutase. The arrows indicate the flux in the direction of catabolism.
Paper: The unfolded protein response has a protective role in yeast models of classic galactosemia. Evandro A. De-Souza, et al. Dis Model Mech. 2014 Jan;7(1):55-61. PMC3882048, F1
Pathway figure: Schematic representation of the galactose metabolic pathway in yeast and humans
